Caption: A model for ING1-induced senescence. ING1b regulates p53 function and epigenetic control by modulating chromatin structure (①②). ING1a upregulates ITSN2 through epigenetic control (②), which in turn inhibits CME (③). This may result in activation of integrin signaling, while inhibiting EGFR signaling. Downstream of these signaling events, the p16/Rb pathway induces cell cycle arrest and senescence (③④). It is yet unclear whether ING1b also blocks CME via ITSN2.
Paper: Altered endocytosis in cellular senescence. Eun-Young Shin, et al. Ageing Res Rev. ;68:101332-101332. PMC8131247, F2
Pathway figure: Altered endocytosis in cellular senescence
